# FGFR3-related short limb skeletal dysplasia
KEGG disease H00505
Category: Congenital malformation

FGFR3-related short limb skeletal dysplasias are a group of dwarfisms ranging from mild to lethal at the severe end. FGFR3 mutations cause these conditions by disrupting endochondral bone growth.

## Genes
* FGFR3 (fibroblast growth factor receptor 3)

## Pathways
* Signaling pathways regulating pluripotency of stem cells (hsa04550)
* Rap1 signaling pathway (hsa04015)
* MAPK signaling pathway (hsa04010)
* Regulation of actin cytoskeleton (hsa04810)

## Subgroups
* Achondroplasia
* Hypochondroplasia
* Thanatophoric dysplasia
* SADDAN

## Classification
* Human diseases in ICD-11 classification > 20 Developmental anomalies > Multiple developmental anomalies or syndromes > LD24  Syndromes with skeletal anomalies as a major feature

## Cross-references
* ICD-11: LD24.0
* MeSH: D000130 D013796
* OMIM: 100800 146000 187600 187601 616482

## References
* Cohen MM Jr. Some chondrodysplasias with short limbs: molecular perspectives. Am J Med Genet 112:304-13 (2002) doi:10.1002/ajmg.10780
* McIntosh I et al. The pleiotropic effects of fibroblast growth factor receptors in mammalian development. Cell Struct Funct 25:85-96 (2000) doi:10.1247/csf.25.85
